# PLAC8
Organism: Homo sapiens
Identifier: Q9NZF1
Protein name: Placenta-specific gene 8 protein

Regulation collected from pathway and interaction resources:
MYC (Myc proto-oncogene protein) inhibits PLAC8 [SPIKE; PMID 16170375]
AR (Androgen receptor) regulates transcription of PLAC8 [HTRIdb; PMID 20610535]
FOXP3 (Forkhead box protein P3) regulates transcription of PLAC8 [HTRIdb; PMID 20554955]
Binding partners, no direction known: TRIP13 [HPRD, SPIKE; PMID 16189514]

Intercellular roles and location: ecm, extracellular, intracellular